RFX1 (Homo sapiens): relations recorded in PhosphoSitePlus

RFX1 has its phosphorylation controlled by GSK3B [PMID 15302935, 21712546, 24349301, 26041775].